iCstr1197FB23 (BioModels MODEL2304270003): Histidine metabolism
Organism: Corynebacterium striatum
12 reactions and 14 genes.

- ATP + 5-Phospho-alpha-D-ribose 1-diphosphate + 6 H+ -> Diphosphate + 1-(5-Phosphoribosyl)-ATP in the default. ATP phosphoribosyltransferase (EC 2.4.2.17), encoded by I6J27_09595.
- H2O + 1-(5-Phosphoribosyl)-ATP -> 7 H+ + Diphosphate + 1-(5-Phosphoribosyl)-AMP in the default. Phosphoribosyl-ATP pyrophosphatase (EC 3.6.1.31), encoded by I6J27_09600.
- H2O + 1-(5-Phosphoribosyl)-AMP -> 1-(5-Phosphoribosyl)-5-[(5-phosphoribosylamino)methylideneamino]imidazole-4-carboxamide in the default. Phosphoribosyl-AMP cyclohydrolase (EC 3.5.4.19), encoded by I6J27_07605.
- 1-(5-Phosphoribosyl)-5-[(5-phosphoribosylamino)methylideneamino]imidazole-4-carboxamide <-> 5-[(5-phospho-1-deoxyribulos-1-ylamino)methylideneamino]-1-(5-phosphoribosyl)imidazole-4-carboxamide in the default. 1-(5-phosphoribosyl)-5-[(5-phosphoribosylamino)methylideneamino)imidazole-4-carboxamide isomerase (EC 5.3.1.16), encoded by I6J27_07590.
- L-Glutamine + 5-[(5-phospho-1-deoxyribulos-1-ylamino)methylideneamino]-1-(5-phosphoribosyl)imidazole-4-carboxamide -> 5-Amino-1-(5-Phospho-D-ribosyl)imidazole-4-carboxamide + D-erythro-1-(Imidazol-4-yl)glycerol 3-phosphate + L-Glutamate + H+ in the default. Imidazole-glycerol-3-phosphate synthase (EC 2.4.2.-, 4.1.3.-), encoded by I6J27_07585 and I6J27_07600.
- D-erythro-1-(Imidazol-4-yl)glycerol 3-phosphate -> H2O + 3-(Imidazol-4-yl)-2-oxopropyl phosphate in the default. Imidazoleglycerol-phosphate dehydratase (EC 4.2.1.19), encoded by I6J27_07570.
- L-Glutamate + 3-(Imidazol-4-yl)-2-oxopropyl phosphate -> 2-Oxoglutarate + L-Histidinol phosphate in the default. Histidinol-phosphate transaminase (EC 2.6.1.9), encoded by I6J27_07565 or I6J27_02415.
- H2O + L-Histidinol phosphate -> L-Histidinol + Phosphate in the default. Histidinol-phosphatase (EC 3.1.3.15), encoded by I6J27_07570 or I6J27_12370.
- L-Histidine -> Ammonium + Urocanate in the default. Histidase r (EC 4.3.1.3), encoded by I6J27_10920.
- H2O + Urocanate -> 4-Imidazolone-5-propanoate in the default. Urocanase (EC 4.2.1.49), encoded by I6J27_10915.
- 4-Imidazolone-5-propanoate + H2O -> N-Formimidoyl-L-glutamate in the default. Imidazolonepropionase (EC 3.5.2.7), encoded by I6J27_10910.
- N-Formimidoyl-L-glutamate + H2O -> Formamide + L-Glutamate in the default. Formimidoylglutamase (EC 3.5.3.8), encoded by I6J27_10930.